A KEGG ortholog group

Pathways:
Viral genome structure (map03230)
Viral life cycle - HIV-1 (map03250)
Virion - Human immunodeficiency virus (map03260)
Human immunodeficiency virus 1 infection (map05170)

Networks:
Human immunodeficiency virus 1 (HIV-1) (nt06161)
TNF signaling (nt06516)
TLR signaling (nt06517)
Apoptosis (nt06524)
HIV Nef to TLR2/4-MAPK signaling pathway (N00439)
HIV Nef to TNF-NFKB signaling pathway (N00442)
HIV Vpr/Nef/Tat to TNF-NFKB signaling pathway (N00443)
HIV Tat/Nef to TNF-p38 signaling pathway (N00445)
HIV Tat/Nef to crosstalk between extrinsic and intrinsic apoptotic pathways (N00448)
HIV Tat/Nef to crosstalk between extrinsic and intrinsic apoptotic pathways (N00449)
HIV Nef to intrinsic apoptotic pathway (N00452)
HIV Nef to antigen processing and presentation by MHC class I molecules (N00461)

Functional classification:
KEGG Orthology (KO) > Brite Hierarchies > Viral protein families > Viral proteins
Viral proteins > ssRNA-RT viruses > Human immunodeficiency virus

The ortholog described above: HIV protein Nef
KEGG ortholog K22891
Symbol: nef

References:
Pereira EA and daSilva LL. HIV-1 Nef: Taking Control of Protein Trafficking. Traffic 17:976-96 (2016) doi:10.1111/tra.12412
